diguanylate cyclase
KEGG ortholog K21021
Symbol: tpbB
EC: 2.7.7.65

Pathways
* Biofilm formation - Pseudomonas aeruginosa (map02025)

Functional classification
* Enzymes > 2. Transferases > 2.7  Transferring phosphorus-containing groups > 2.7.7  Nucleotidyltransferases > 2.7.7.65  diguanylate cyclase

Genes in model organisms
* Escherichia coli K-12 MG1655: dgcN
* Pseudomonas aeruginosa PAO1: tpbB

Cross-references
* COG: COG2199
* GO: 0052621

References
* Kulasakara H et al. Analysis of Pseudomonas aeruginosa diguanylate cyclases and phosphodiesterases reveals a role for bis-(3'-5')-cyclic-GMP in virulence. Proc Natl Acad Sci U S A 103:2839-44 (2006) doi:10.1073/pnas.0511090103
* Ueda A and Wood TK. Connecting quorum sensing, c-di-GMP, pel polysaccharide, and biofilm formation in Pseudomonas aeruginosa through tyrosine phosphatase TpbA (PA3885). PLoS Pathog 5:e1000483 (2009) doi:10.1371/journal.ppat.1000483
